Neurodegenerative Diseases

Organism: Homo sapiens
Source: Reactome R-HSA-8863678

Parent pathway: Defective Intrinsic Pathway for Apoptosis
Child pathways:
- Deregulated CDK5 triggers multiple neurodegenerative pathways in Alzheimer's disease models

Neurodegenerative diseases manifest as the progressive dysfunction and loss of neurons, which is frequently accompanied by formation of misfolded protein deposits in the brain. Classification of neurodegenerative diseases is based on clinical symptoms, which depend on the anatomical region affected by neuronal dysfunction, the identity of misfolded proteins and cellular and subcellular pathology.
In Alzheimer’s disease (AD), beta-amyloid protein (APP) deposits form in the extracellular space, where they can make plaques, while abnormally phosphorylated tau protein (MAPT) accumulates in neuronal cells.
Beside AD, neuronal and/or glial inclusions of hyperphosphorylated tau are also found in Pick disease (PiD), neurofibrillary tangle-dementia (NFT), primary age-related tauopathy (PART), progressive supranuclear palsy (PSP), corticobasal degeneration (CBD), argyrophilic grain disease (AGD) and globular glial tauopathies (GGT).
In prion disease, such as Creutzfeldt-Jakob disease, deposits of PrP protein are formed mostly in the extracellular and presynaptic space. PrP deposits in neuronal cell bodies are mainly confined to endosomes and lysosomes, which is attributed to neuronal uptake of pathological proteins and intercellular prion spreading.
In Parkinson disease (PD) and dementia with Lewy bodies (DLB), deposits of alpha-synuclein (SNCA) are formed in the cytoplasm of neuronal cell bodies and neurites. In multiple system atrophy (MSA), deposits of alpha-synuclein form in the cytoplasm of glial cells (Papp-Lantos bodies).
Amyotrophic lateral sclerosis (ALS) and frontotemporal lobar degeneration (FTLD) are characterized by ubiquitin-positive cytoplasmic inclusions of TAR DNA-binding protein 43 (TARDBP, commonly known as TDP-43), a protein that normally localizes to the nucleus. Pathological TDP-43 inclusions have been associated with the TDP-43 gene mutations, as well as mutations in several other genes, including C9orf72, GRN, VCP, SQSTM1, DCTN1 and OPTN. TDP-43 inclusions have also been reported in AD, DLB, hippocampal sclerosis (HS) and chronic traumatic encephalopathy.
FUS protein-positive inclusion bodies are found in familial ALS, caused by mutations in the FUS gene, as well as in a small subgroup of FTLD-related diseases. FUS-positive inclusions may be accompanied by FET protein-positive inclusions.
For a detailed review of molecular pathology of neurodegenerative diseases, please refer to Kovacs 2016.
Within this broad domain, the process by which APP-triggered deregulation of CDK5 (cyclin-dependent kinase 5) triggers multiple neurodegenerative pathways associated with Alzheimer's disease has been annotated.
PMID: 26848654

Genes (sub-pathways included) (22): APP, BCL2L11, CAPN1, CAPN2, CAPNS1, CAPNS2, CAST, CDC25A, CDC25B, CDC25C, CDK5, CDK5R1, FASLG, FOXO3, GOLGA2, JUN, LMNA, LMNB1, PRDX1, PRDX2, SOD2, YWHAE